Alanine and Aspartate Metabolism in an organism that the file does not name
Subsystem of Published model iPP668, a genome-scale metabolic model of an organism that the file does not name. It holds 8 reactions.
The model file names no subsystems; reactions are grouped by the subsystem or pathway that their identifiers have in BiGG, VMH, KEGG or MetaCyc, so a group may be only a fragment of its pathway.

- akg + ala-L <=> glu-L + pyr in the cytoplasm. L-alanine transaminase (EC 2.6.1.2), no gene assigned.
- akg + asp-L <=> glu-L + oaa in the cytoplasm. Aspartate transaminase (EC 2.6.1.1), no gene assigned.
- 4pasp + h + nadph => aspsa + nadp + pi in the cytoplasm. ASADi, no gene assigned.
- akg + asp-L <=> glu-L + oaa in the mitochondria. Aspartate transaminase (EC 2.6.1.1), no gene assigned.
- akg + asp-L <=> glu-L + oaa in the glyoxysome. Aspartate transaminase  peroxisomal (EC 2.6.1.1), no gene assigned.
- asp-L + atp + citr-L <=> amp + argsuc + h + ppi in the cytoplasm. ARGSSr, no gene assigned.
- asn-L + h2o => asp-L + nh4 in the cytoplasm. L-asparaginase (EC 3.5.1.1, 3.5.1.38, 3.5.5.4), no gene assigned.
- asp-L + atp + gln-L + h2o => amp + asn-L + glu-L + h + ppi in the cytoplasm. Asparagine synthase (glutamine-hydrolysing) (EC 6.3.5.4), no gene assigned.